Mechanism of effect of exercise and middle-age on cardiac hypertrophy
Moderate aerobic exercise training decreases middle-aged induced pathologic cardiac hypertrophy by improving Klotho expression, MAPK signaling pathway, and oxidative stress status in Wistar rats. Behrouz Baghaiee, et al. Iran J Basic Med Sci. 2018 Sep;21(9):911-919. PMC6272071, F7

The mechanism of effect of exercise and middle-age on cardiac hypertrophy. Middle age is decreasing plasmatic Klotho and increases heart tissue oxidative stress. Increased oxidative stress is associated with increased amounts of p38 and ERK1.2, which leads to pathological hypertrophy. But exercise increases the amount of Klotho in middle-aged samples and provides a physiological hypertrophy

Possible Homo sapiens genes, matched automatically to the figure's text: MAPK8, MAPK1, MAPK14, MAPK11, MAPK9, MAPK13, MAPK3, MAPK12, MAPK10
